Regulator: STAT5A (signal transducer and activator of transcription 5A) (part 1 of 2)
Species: Homo sapiens
Database: CollecTRI2
Regulator class: DNA-binding transcription factor
Content: signed links from curated resources and from text mining of abstracts (ExTRI2); counts in brackets are statements of an increase or a decrease

Activated targets (348):
- CYP3A4: ExTRI2 (2 up, 0 down); PMID 30158250
- CCR6: ExTRI2 (2 up, 0 down); PMID 27018255
- ACE2: ExTRI2; PMID 32966801
- IL22: ExTRI2 (2 up, 0 down); PMID 32332067
- ICAM1: ExTRI2 (4 up, 0 down); PMID 17885215, 28712960, 10356357
- LFNG: ExTRI2 (2 up, 0 down); PMID 24367028
- TNF: ExTRI2 (4 up, 0 down); PMID 27256566, 24006458, 37920458, 16365403, 27131881
- RBP4: ExTRI2; PMID 34373742
- IL6ST: TFactS, DoRothEA_A (2 up, 0 down); PMID 9169475
- ACSL1: ExTRI2 (2 up, 0 down); PMID 36349655
- HNF4A: ExTRI2; PMID 28922406
- IL15RA: ExTRI2; PMID 21813181
- CTNND1: ExTRI2; PMID 16641140
- IL6: ExTRI2 (9 up, 2 down); PMID 28606561, 11564778, 16287972, 23831231, 30948489, 26838548, 25871292, 14625478 and 1 more
- FYN: ExTRI2; PMID 29348460
- MKI67: ExTRI2; PMID 32468040
- HOXB4: ExTRI2; PMID 15579639
- CISH: ExTRI2, TFactS, SIGNOR, GEREDB (35 up, 2 down); PMID 11696536, 15769897, 19036881, 19406940, 28982698, 22002016, 24595334, 9129017 and 43 more
- CXCL9 (C-X-C motif chemokine ligand 9): CytReg; PMID 9680354
- TBX21: ExTRI2 (3 up, 1 down); PMID 18414429, 15860546, 24006458, 32281944, 21516110
- GATA3: ExTRI2; PMID 34980123, 31663626
- PDCD1LG2: ExTRI2; PMID 33067638
- TLR2: ExTRI2, TFactS; PMID 11254708, 34571877
- DPAGT1: ExTRI2, TFactS, GEREDB (4 up, 0 down); PMID 12649593
- NOTCH2: ExTRI2; PMID 29348460
- FOS: ExTRI2, NTNU Curated (8 up, 0 down); PMID 9885561, 10512880, 10574332, 29496663, 8665850, 8830676, 15022320
- LPP: ExTRI2 (2 up, 0 down); PMID 24681953
- EZH2: ExTRI2 (4 up, 0 down); PMID 27070757, 26387651
- EGF: ExTRI2; PMID 15632317
- ID2: ExTRI2, GEREDB (4 up, 1 down); PMID 19010462, 23033267, 28930659, 27485735, 26770182, 20392833
- RARB: GOA; PMID 12393611
- MTOR (mechanistic target of rapamycin kinase): ExTRI2 (2 up, 0 down); PMID 20535152
- CD84: TFactS; PMID 16293640
- IL2RA: ExTRI2, TFactS, DoRothEA_A (19 up, 0 down); PMID 8943338, 36964178, 9121484, 12231477, 26607600, 10210776, 11485747, 25006129 and 12 more
- CNR1: ExTRI2; PMID 17041005
- FANCC: ExTRI2; PMID 23838005
- AURKA: ExTRI2, GEREDB, NTNU Curated (6 up, 0 down); PMID 18586824, 22729867, 26582583
- SERPINE1: ExTRI2; PMID 12390531
- PITX1: TFactS; PMID 16293640
- CSF2RA: ExTRI2; PMID 25725100
- BCL2 (BCL2 apoptosis regulator): ExTRI2, DoRothEA_A (41 up, 4 down); PMID 19290007, 35734930, 32872372, 20644163, 16741510, 12393707, 30154155, 28254841 and 38 more
- IL7R: ExTRI2 (2 up, 1 down); PMID 23207282, 20065110, 27821177
- CD40LG: ExTRI2 (5 up, 0 down); PMID 24500400, 20391436
- ZHX2 (zinc fingers and homeoboxes 2): ExTRI2; PMID 28922406
- TNFSF4: ExTRI2; PMID 30760919
- IGF1R: ExTRI2; PMID 23071812
- CD83: ExTRI2 (3 up, 0 down); PMID 25725100, 35045965
- TMPRSS6: ExTRI2 (3 up, 0 down); PMID 24376517
- LRP12: ExTRI2; PMID 27142828
- TRIB3: ExTRI2; PMID 18349318
- TRIB1 (tribbles pseudokinase 1): ExTRI2; PMID 32256487
- FLI1: ExTRI2; PMID 35288713
- AR: ExTRI2 (2 up, 0 down); PMID 19417088, 24031028, 18172316, 21216933
- E2F1: ExTRI2 (2 up, 0 down); PMID 30512986
- KLK3: ExTRI2; PMID 25552366
- PLA2G4A (phospholipase A2 group IVA): ExTRI2; PMID 30662340
- GJB1: ExTRI2 (2 up, 0 down); PMID 21688337, 11706048
- AGT: ExTRI2; PMID 14726487
- AICDA: ExTRI2; PMID 11673510
- KLRK1 (killer cell lectin like receptor K1): ExTRI2; PMID 27256566
- PROX1: ExTRI2, NTNU Curated (2 up, 0 down); PMID 22719258
- LY9 (lymphocyte antigen 9): ExTRI2 (3 up, 0 down); PMID 31332162
- MYD88: TFactS, DoRothEA_A (2 up, 0 down); PMID 7567467
- SOCS6: ExTRI2; PMID 22125600
- SNCB: ExTRI2; PMID 29282311
- A2M: ExTRI2, TFactS (3 up, 0 down); PMID 7519723, 8825557, 10770492
- CDKN2A: ExTRI2 (2 up, 0 down); PMID 19290007, 31158467, 20196786, 25882552
- DPF3: ExTRI2 (3 up, 0 down); PMID 24155890
- SNORA71B: ExTRI2 (2 up, 0 down); PMID 32447342
- MED22: TFactS; PMID 16293640
- MX1: ExTRI2; PMID 34372612
- PTPN1: ExTRI2; PMID 23814025
- GRK5: TFactS; PMID 16293640
- ESR1: ExTRI2, TRRUST, TFactS, DoRothEA_A (9 up, 1 down); PMID 11731618, 11682625, 21688337, 16514178, 12670737, 12642867, 12459712, 18271926
- PFKFB3: ExTRI2 (2 up, 0 down); PMID 21860432
- MIR4281: ExTRI2; PMID 29282311
- SSPOP: TFactS; PMID 16293640
- SLC34A2 (solute carrier family 34 member 2): ExTRI2; PMID 11706048
- SERPINA3: ExTRI2 (9 up, 0 down); PMID 10713133, 16574984, 11078706, 7559615, 10674355, 11064147, 8892312, 8939943 and 1 more
- NPEPPS: ExTRI2; PMID 21216933
- CEBPB (CCAAT enhancer binding protein beta): ExTRI2 (2 up, 0 down); PMID 30865855, 22948537, 12970402, 30755436, 17028188
- SLC10A1: ExTRI2 (4 up, 3 down); PMID 28154180, 14684617, 9185514, 12547402, 11564677, 9593765
- CCL13: ExTRI2; PMID 19565514
- RAD51: ExTRI2, TFactS, SIGNOR, GEREDB (12 up, 1 down); PMID 16398215, 15626738, 12024032, 14660670, 29483142, 16482213, 31993371, 11684015 and 1 more
- CEBPA: ExTRI2, GEREDB (6 up, 5 down); PMID 16455947, 12970402, 23871207, 26972050, 30472463, 23081744, 34482361, 36045134
- SOCS2: ExTRI2, TFactS, SIGNOR (19 up, 1 down); PMID 16293640, 12468433, 19406940, 19423653, 22291912, 27131881, 11279166, 25088465 and 15 more
- EPOR: ExTRI2 (2 up, 0 down); PMID 11290583, 8977232, 11152572, 10676844, 14662339
- PIM1: ExTRI2, SIGNOR, GEREDB, DoRothEA_A (23 up, 2 down); PMID 16146838, 15498859, 11564778, 14764533, 11867689, 9662338, 10376805, 18349318 and 19 more
- RGS16: ExTRI2, TFactS (3 up, 0 down); PMID 16293640, 38141114
- SOCS1: ExTRI2 (8 up, 2 down); PMID 22517899, 24018353, 10454585, 10469654, 28038963, 20969928, 11696536, 36832783 and 4 more
- AKT1: ExTRI2 (14 up, 0 down); PMID 22018398, 20385773, 24469394, 18042802, 17911616, 20823247, 18579792, 34307396 and 2 more
- CCL17: ExTRI2; PMID 25824485, 34934004, 35113652
- CTLA4: ExTRI2 (2 up, 1 down); PMID 35369962, 36644879, 32954739
- GOT2: ExTRI2 (2 up, 0 down); PMID 12970402
- ITGAL: ExTRI2; PMID 38125721, 34031144
- HSP90AA1: ExTRI2; PMID 22018398, 19014541, 29186352
- PDK1: ExTRI2; PMID 28423649
- HCFC1R1: ExTRI2; PMID 34668648
- JCHAIN: ExTRI2 (2 up, 0 down); PMID 16288984
- SLCO1B3: ExTRI2, SIGNOR, NTNU Curated (3 up, 0 down); PMID 15840840
- KLK8: ExTRI2, TFactS; PMID 16293640
- FCGR1A: ExTRI2, TFactS; PMID 10820245, 8695838, 10433370
- FRK: ExTRI2; PMID 28077797
- CD70: ExTRI2; PMID 24569779
- CORO1A: ExTRI2 (2 up, 0 down); PMID 23487025, 19258595
- AGRP: ExTRI2 (3 up, 0 down); PMID 25896118, 31756168
- TEK: ExTRI2; PMID 19258595
- SMN1: ExTRI2 (7 up, 0 down); PMID 21785216, 27858661, 17220171
- NAMPT (nicotinamide phosphoribosyltransferase): ExTRI2 (4 up, 0 down); PMID 24821571, 32142369, 29567766, 37914064
- OSM: ExTRI2, TFactS, CytReg, DoRothEA_A (12 up, 0 down); PMID 8605875, 27046463, 23621172, 10376805, 15150124, 9129017, 9374508, 8887644 and 7 more
- LIF: ExTRI2, NTNU Curated (2 up, 0 down); PMID 21901172
- IL31RA: ExTRI2; PMID 15194700
- CSN2: ExTRI2, TRRUST, TFactS, NTNU Curated, DoRothEA_A (85 up, 6 down); PMID 15746097, 16832345, 18583090, 9973262, 9252424, 23313770, 16973758, 11287629 and 85 more
- TNFRSF12A: ExTRI2 (3 up, 0 down); PMID 29724813
- LRRC32: ExTRI2 (2 up, 0 down); PMID 32499651
- MIR135A1: ExTRI2; PMID 27276245
- SAPCD2: ExTRI2; PMID 24608043
- SCGB3A1: GEREDB; PMID 18978304
- DHX8: ExTRI2; PMID 36442590
- CYP7B1: ExTRI2; PMID 28323953
- LINC01198: ExTRI2 (4 up, 0 down); PMID 32246817, 34292878
- CD86: ExTRI2; PMID 25725100
- MMP1: ExTRI2; PMID 26838548
- IGF2: ExTRI2; PMID 18253483
- PF4: ExTRI2; PMID 32954739
- IL5: ExTRI2, CytReg (5 up, 1 down); PMID 15735688, 29751003, 30032787, 10666213, 32806433
- GYPA: ExTRI2; PMID 16360329
- KAT5: ExTRI2 (2 up, 0 down); PMID 25673709
- TP53: ExTRI2 (2 up, 0 down); PMID 28005077, 20969928, 29081404, 26841929
- GRB10: ExTRI2, TFactS; PMID 16293640
- CD300C: ExTRI2; PMID 27040328
- RAC1: ExTRI2; PMID 18192505
- PROM1: ExTRI2; PMID 31263095
- HSD11B2: ExTRI2, NTNU Curated (2 up, 0 down); PMID 18378698
- TXNRD3: TFactS; PMID 16293640
- BMI1: ExTRI2 (2 up, 0 down); PMID 26362718
- ADAM17: ExTRI2; PMID 24736554
- ATR (ATR checkpoint kinase): ExTRI2; PMID 28271657
- ADGRL4: ExTRI2 (3 up, 0 down); PMID 35320597
- NUP62: ExTRI2; PMID 34997949
- CCN3: ExTRI2 (3 up, 0 down); PMID 20720003
- XBP1: ExTRI2 (2 up, 0 down); PMID 24821775, 21368889
- DAB2: ExTRI2; PMID 25949867
- HIF1A: ExTRI2; PMID 21472453
- MYC: ExTRI2, GEREDB (16 up, 2 down); PMID 17927978, 12048235, 12967477, 12483533, 18216297, 15150124, 30687103, 25373509 and 19 more
- MUC1: TFactS, DoRothEA_A (2 up, 0 down); PMID 11084045
- VIM: ExTRI2 (2 up, 1 down); PMID 12529425, 26362718, 19047094, 18271926
- LALBA: ExTRI2 (3 up, 0 down); PMID 10399365, 16337084, 21688337
- PRF1: ExTRI2, TFactS, DoRothEA_A (3 up, 0 down); PMID 10072525, 20096607, 28253869
- ABCB1: ExTRI2 (5 up, 0 down); PMID 34336684, 35356217, 21356308
- CDK4 (cyclin dependent kinase 4): ExTRI2 (2 up, 1 down); PMID 17913706, 30512986, 26159175
- IL13: ExTRI2, CytReg (4 up, 2 down); PMID 18820682, 33188077, 27634769, 23683462, 32806433, 16920984
- IVL: ExTRI2, GEREDB, NTNU Curated (3 up, 0 down); PMID 17330131
- PPARGC1A: ExTRI2; PMID 32207362
- PIM3: ExTRI2; PMID 18815218, 18349318
- PTGS2: ExTRI2, GEREDB, NTNU Curated (20 up, 0 down); PMID 16585602, 9551919, 21617857, 10433370, 23601296, 26512207, 24204704, 31401087 and 1 more
- IL18: ExTRI2, GEREDB (2 up, 0 down); PMID 11119255
- CDYL2: ExTRI2; PMID 35314791
- RUNX2: ExTRI2; PMID 37434818
- IL4R: ExTRI2; PMID 21516110, 18820682
- NRP1: ExTRI2; PMID 25231404
- MIR1263: ExTRI2; PMID 27157262
- PNPLA2: ExTRI2; PMID 27858140
- SPRR2A (small proline rich protein 2A): TFactS; PMID 16293640
- GZMB: ExTRI2 (4 up, 0 down); PMID 16585578, 19965634, 31591503, 22065720, 24006458
- TPH1: ExTRI2 (2 up, 0 down); PMID 26136513, 33432230
- FABP5: ExTRI2 (2 up, 0 down); PMID 31646566
- INS: ExTRI2 (5 up, 0 down); PMID 11415999, 8776725, 12511846
- PTP4A3: ExTRI2; PMID 23929599
- NPY: ExTRI2; PMID 25896118
- CDC25A: ExTRI2; PMID 32024878
- IL12B: ExTRI2; PMID 25725100
- PRLR: ExTRI2, TFactS, GEREDB, NTNU Curated (6 up, 1 down); PMID 11145745, 10373481, 25193864, 36187116, 20214633, 11495699
- GNLY: ExTRI2, GEREDB (6 up, 0 down); PMID 20889547, 18490721
- PRKAA1: ExTRI2; PMID 31409640
- IL10: ExTRI2, CytReg (19 up, 1 down); PMID 18768844, 23797738, 4715052, 25187566, 24811165, 18684941, 30185773, 27216430 and 6 more
- SPHK1: ExTRI2; PMID 17639048
- KRT17: TFactS; PMID 16293640
- EOMES: ExTRI2; PMID 36964178, 24006458
- BBC3 (BCL2 binding component 3): ExTRI2 (2 up, 0 down); PMID 22711600
- UCP1: ExTRI2 (4 up, 0 down); PMID 29111497, 32207362, 32473405
- DDX5: ExTRI2 (4 up, 0 down); PMID 36442590
- SMN2: ExTRI2 (2 up, 0 down); PMID 17220171, 21785216
- PRMT5: ExTRI2; PMID 28945229
- ID1: ExTRI2, NTNU Curated (11 up, 0 down); PMID 16618731, 12574125, 19571317, 15361847, 27485735, 21472453, 24925029
- CD274: ExTRI2 (7 up, 1 down); PMID 37777506, 30367831, 34209829, 32430672, 32666435, 30674719, 35015307, 29467301 and 1 more
- CXCR1: ExTRI2; PMID 24133578
- CD80: ExTRI2 (3 up, 1 down); PMID 30674719, 24523507
- KIT: ExTRI2; PMID 17554063
- TFRC: ExTRI2, GEREDB (7 up, 0 down); PMID 18552213, 30185437, 30961617, 22969412, 30108502, 18694996
- MAP1LC3A: ExTRI2; PMID 34997949
- IL15: ExTRI2; PMID 11675351
- SAC3D1: ExTRI2; PMID 18838617
- ITGAE: ExTRI2; PMID 28500076
- CEL: ExTRI2, TRRUST, TFactS, DoRothEA_A; PMID 9841868
- CXCR3: ExTRI2; PMID 32954739
- TNFSF11: ExTRI2, GEREDB (6 up, 0 down); PMID 18988671, 19796718, 12952963, 22018398, 29685509, 24014651, 32169280, 29203513 and 1 more
- KIR2DL5B: ExTRI2; PMID 16818466
- PRL: ExTRI2 (7 up, 1 down); PMID 22199350, 23729680, 12050218, 25896118, 14597631, 25193864, 9602424, 10908145
- AXL: ExTRI2 (2 up, 0 down); PMID 30923103, 34903841
- GLUL: ExTRI2, TFactS; PMID 17006929, 31365859, 17393503
- CYP21A2: ExTRI2 (3 up, 0 down); PMID 10066807, 18460640
- FGF23: ExTRI2; PMID 37256933
- TFAP2A: ExTRI2; PMID 10674402
- IGF1: ExTRI2, HTRI, TFactS, SIGNOR, DoRothEA_A (65 up, 1 down); PMID 15677453, 20378540, 10050749, 19406940, 19423653, 11067862, 18276757, 23182823 and 47 more
- PPARG: ExTRI2 (10 up, 1 down); PMID 12089351, 18927468, 21431790, 21368206, 30472463, 17330131, 23593005, 12970402 and 7 more
- SLC35A2: ExTRI2; PMID 22649065
- FUBP1: TFactS; PMID 16293640
- AUTS2: ExTRI2; PMID 27322685
- IL12RB2: ExTRI2; PMID 21516110
- CCND2: ExTRI2, TRRUST, TFactS, DoRothEA_A (15 up, 4 down); PMID 22723377, 11160217, 14660677, 12483533, 11145745, 12586844, 15509806, 12759434 and 6 more
- MIR193B: ExTRI2; PMID 25236432, 26603207
- STAT5B: ExTRI2 (2 up, 0 down); PMID 29460051, 28922406, 9182578, 21542777
- ABCG2: ExTRI2 (3 up, 0 down); PMID 30617282, 23150485
- ZFP36: ExTRI2 (2 up, 1 down); PMID 22968621, 32248342, 16920984
- KIR3DL1: ExTRI2; PMID 23328843
- DUSP2: ExTRI2; PMID 24367002
- GHR: ExTRI2, GEREDB; PMID 12488452, 28922406, 17666591
- GAST: ExTRI2 (2 up, 0 down); PMID 9154835, 10574332
- SLC7A5: ExTRI2; PMID 30451838
- MIR182: ExTRI2 (4 up, 0 down); PMID 36905318, 25231457
- H19: ExTRI2; PMID 15525575
- CIDEA: ExTRI2; PMID 32207362
- H2AX: ExTRI2 (4 up, 0 down); PMID 27260000, 32748326
- CD44: ExTRI2 (7 up, 0 down); PMID 37196931, 30018080, 12665516, 33194732
- UGP2 (UDP-glucose pyrophosphorylase 2): ExTRI2; PMID 22649065
- CPD: ExTRI2 (3 up, 0 down); PMID 24433040
- PAX5: ExTRI2, TFactS (7 up, 0 down); PMID 12811842, 15944278, 20331442, 25030064, 30559202, 26518055
- AXIN2: ExTRI2; PMID 33194732
- HSPA8: ExTRI2 (2 up, 0 down); PMID 18537972
- FASLG: ExTRI2 (3 up, 0 down); PMID 10514006, 36330983
- HSD3B2: ExTRI2; PMID 15632317
- ONECUT1: ExTRI2 (4 up, 0 down); PMID 10674400, 19423653, 10803577, 26218442, 28922406
- ACKR1 (atypical chemokine receptor 1 (Duffy blood group)): ExTRI2 (2 up, 0 down); PMID 31817755
- MCL1: ExTRI2 (6 up, 0 down); PMID 12483533, 17431118, 20227268, 30154155, 29878900, 22387217, 25826077, 22148584 and 6 more
- CITED2 (Cbp/p300 interacting transactivator with ED-rich tail 2): ExTRI2, TFactS (4 up, 0 down); PMID 18413343, 17353275, 28115365, 26331539
- ACOD1: ExTRI2; PMID 37793345
- HMGCR: TFactS; PMID 16293640
- SNHG17: ExTRI2; PMID 32447342
- DUSP1: ExTRI2; PMID 24367002
- VEGFA: ExTRI2 (5 up, 2 down); PMID 26873347, 19290007, 37218430, 23729680, 28692941, 17600519, 22408261, 23881169
- SLPI: TFactS; PMID 16293640
- PYM1: ExTRI2; PMID 30687103
- BCL2L1: ExTRI2, TRRUST, TFactS, SIGNOR, DoRothEA_A (73 up, 3 down); PMID 11756417, 15626738, 10964754, 10435632, 12483533, 15677477, 19011510, 17431118 and 73 more
- IL2: ExTRI2; PMID 25509109
- HBB: SIGNOR (2 up, 0 down); PMID 9168989
- MUC13: ExTRI2 (2 up, 0 down); PMID 24097071
- STAP1: ExTRI2; PMID 33845308
- CDKN1A: ExTRI2, SIGNOR, NTNU Curated (19 up, 1 down); PMID 15003515, 21038417, 26970274, 12401724, 19290007, 12393707, 10469654, 9111365 and 12 more
- CSN1S1: ExTRI2, TFactS (4 up, 0 down); PMID 16293640, 11500914, 15778982
- IL9: ExTRI2, CytReg, NTNU Curated (16 up, 2 down); PMID 15735688, 23376058, 23727894, 24879792, 24550509, 32985505, 26936133, 37106040 and 7 more
- IDO1: ExTRI2 (2 up, 0 down); PMID 26770182, 36453241
- LONP1: TFactS, DoRothEA_A (2 up, 0 down); PMID 15528381
- GCK: ExTRI2 (2 up, 0 down); PMID 17535875, 10830280, 12239086
- IGFALS: ExTRI2 (2 up, 0 down); PMID 26843474
- SULT2A1: ExTRI2; PMID 27055914
- HPSE: ExTRI2; PMID 32640496
- SSR3: TFactS; PMID 16293640
- UCP2: ExTRI2; PMID 27150070
- PDCD1: ExTRI2; PMID 29901436
- IL1R1: ExTRI2; PMID 34796037
- NELFCD: ExTRI2; PMID 37269741
- EBF1: ExTRI2, Pavlidis2021 (6 up, 0 down); PMID 17101802, 20331442, 15837809, 24068669, 26518055
- BECN1: ExTRI2; PMID 34997949
- SIRT1 (sirtuin 1): ExTRI2; PMID 22207735
- GRM7: ExTRI2 (3 up, 0 down); PMID 17220171
- EIF4B: ExTRI2; PMID 33244935
- TCF3 (transcription factor 3): ExTRI2; PMID 26518055
- IRF4: ExTRI2 (2 up, 0 down); PMID 29564420, 26936133, 24218456
- NOX4: ExTRI2 (3 up, 0 down); PMID 22711600, 27666490, 26308771
- KDM6A (lysine demethylase 6A): ExTRI2 (4 up, 0 down); PMID 32207362
- JAG1: ExTRI2; PMID 29348460
- CYP2C18: ExTRI2; PMID 12089354, 11562369, 10965895, 17239351
- LCN2 (lipocalin 2): ExTRI2, Pavlidis2021 (2 up, 0 down); PMID 19229297
- CFLAR: ExTRI2; PMID 32103006
- CD52: ExTRI2 (2 up, 0 down); PMID 34035227
- RC3H1: ExTRI2; PMID 25062971
- UCP3: ExTRI2; PMID 29398371
- XIAP: ExTRI2; PMID 17008107, 14679020
- TCF4: ExTRI2; PMID 26770182
- TERT: ExTRI2 (2 up, 0 down); PMID 22402124, 21356308, 31860086
- IRS2: ExTRI2; PMID 18349318
- CD40 (CD40 molecule): ExTRI2 (2 up, 0 down); PMID 34031144, 14730712
- CLNK: ExTRI2, GEREDB (4 up, 0 down); PMID 15358227
- PODXL: ExTRI2; PMID 17403918
- IL2RB: ExTRI2 (4 up, 0 down); PMID 18490721, 31519812
- ANP32A: TFactS; PMID 16293640
- FGF21: ExTRI2 (2 up, 0 down); PMID 22166977, 26741352
- LY6G6D: ExTRI2; PMID 30670049
- IFNG: ExTRI2, TRRUST, TFactS, CytReg, DoRothEA_A (16 up, 3 down); PMID 15528362, 12759422, 24829413, 15271977, 36217178, 31591503, 24006458, 37269741 and 6 more
